High Oxytocin Receptor Expression Linked to Increased Cell Migration and Reduced Survival in Patients with Triple-Negative Breast Cancer
High Oxytocin Receptor Expression Linked to Increased Cell Migration and Reduced Survival in Patients with Triple-Negative Breast Cancer. Huiping Liu, et al. Biomedicines. 2022 Jul;10(7):1595. PMC9313263, F6

EGF-mediated signal transduction involving the oxytocin receptor in promoting metastasis. Normal OT/OTR signalling via Gq or Gs was compromised in MDA-MB-231 cells. Involvement of the V1aR/V1bR-mediated Gqpathway and V2R-mediated Gspathway were excluded. In OTR-overexpressing MDA-MB-231 cells, EGF induced ERK1/2-RSK activation via both EGFR and OTR. The mTOR pathway was also involved in EGF-stimulated rpS6 activation, independent of ERK1/2 activation.

Candidate Homo sapiens genes, from OCR of the figure and alias matching: EGF, EGFR, RPS6
Candidate Mus musculus genes, from OCR of the figure and alias matching: Egf, Egfr, Rps6, da
